RHEA:52748: alpha-isomaltosyl-(1->3)-isomaltose + H2O = 2 isomaltose

Left side:
- alpha-isomaltosyl-(1->3)-isomaltose [α-D-Glcp-(1→6)-α-D-Glcp-(1→3)-α-D-Glcp-(1→6)-D-Glcp]: CHEBI:136823; formula C24H42O21, charge 0; SMILES OC[C@H]1O[C@H](OC[C@H]2O[C@H](O[C@@H]3[C@@H](O)[C@@H](OC[C@H]4OC(O)[C@H](O)[C@@H](O)[C@@H]4O)O[C@H](CO)[C@H]3O)[C@H](O)[C@@H](O)[C@@H]2O)[C@H](O)[C@@H](O)[C@@H]1O
- H2O [water]: CHEBI:15377; formula H2O, charge 0; SMILES O
Right side:
- 2 x isomaltose: CHEBI:28189; formula C12H22O11, charge 0; SMILES OC[C@H]1O[C@H](OC[C@H]2OC(O)[C@H](O)[C@@H](O)[C@@H]2O)[C@H](O)[C@@H](O)[C@@H]1O
Reaction SMILES (left to right): OC[C@H]1O[C@H](OC[C@H]2O[C@H](O[C@@H]3[C@@H](O)[C@@H](OC[C@H]4OC(O)[C@H](O)[C@@H](O)[C@@H]4O)O[C@H](CO)[C@H]3O)[C@H](O)[C@@H](O)[C@@H]2O)[C@H](O)[C@@H](O)[C@@H]1O.[H]O[H]>>OC[C@H]1O[C@H](OC[C@H]2OC(O)[C@H](O)[C@@H](O)[C@@H]2O)[C@H](O)[C@@H](O)[C@@H]1O.OC[C@H]1O[C@H](OC[C@H]2OC(O)[C@H](O)[C@@H](O)[C@@H]2O)[C@H](O)[C@@H](O)[C@@H]1O
Status: approved, chemically balanced.
Cross-references: MetaCyc RXN-18151; KEGG R11790
Comment: RHEA:52748 part of RHEA:24844

Literature: PMID:27302067, PMID:15063208
